ARHGAP45: pathway-derived functional interactions
Reactome functional interaction network. Organism: Homo sapiens.

ARHGAP45 acts on [catalysis] CDC42, RAC1, RHOA.